Transcription factor: SIM2 (SIM bHLH transcription factor 2)
Organism: Homo sapiens
Source: CollecTRI
Content: signed transcription factor to target gene interactions collected from curated and text-mined resources

Activated targets (2):
- CASP3 (caspase 3): TRRUST; PMID 21729534
- MYOM2 (myomesin 2): GEREDB; PMID 18480125

Repressed targets (3):
- SNAI2 (snail family transcriptional repressor 2): ExTRI, NTNU curated; PMID 18160708
- HIF1A (hypoxia inducible factor 1 subunit alpha): GEREDB; PMID 9271372
- BCL2 (BCL2 apoptosis regulator): TRRUST; PMID 21729534

Targets with no sign in the literature, counted as activated by default (7):
- MYOD1 (myogenic differentiation 1): ExTRI; PMID 22513369
- ARNT (aryl hydrocarbon receptor nuclear translocator): ExTRI; PMID 9271372
- CSTB (cystatin B): ExTRI; PMID 18083234
- PRKN (parkin RBR E3 ubiquitin protein ligase): TRRUST; PMID 15963499
- SIM2 (SIM bHLH transcription factor 2): ExTRI; PMID 11404025
- PIAS1 (protein inhibitor of activated STAT 1): ExTRI; PMID 18083234
- EPO (erythropoietin): ExTRI; PMID 11782478
